MNXR183460: FAD:protein riboflavin-5'-phosphate transferase

Reaction: FAD (MNXM1364149) + [Protein]-L-threonine (MNXM729164) = 2 H(+) (MNXM1) + AMP (MNXM728294) + [Protein]-FMN-L-Threonine (MNXM729073)
Mass and charge balanced.
Compounds:
- FAD (MNXM1364149; chebi:57692), C27H33N9O15P2, charge 0, SMILES CC1=CC2=C(C=C1C)N(C[C@H](O)[C@H](O)[C@H](O)COP(=O)(O)OP(=O)(O)OC[C@H]1O[C@@H](N3C=NC4=C3N=CN=C4N)[C@H](O)[C@@H]1O)C1=NC(=O)NC(=O)C1=N2
- [Protein]-L-threonine (MNXM729164; seedM:cpd21047), C5H8N2O3*2, charge 0, SMILES [*]NC(=O)[C@@H](NC([*])=O)[C@@H](C)O
- H(+) (MNXM1; mnx:PROTON), H, charge 1, SMILES [H+]
- AMP (MNXM728294; chebi:456215), C10H12N5O7P, charge -2, SMILES NC1=NC=NC2=C1N=CN2[C@@H]1O[C@H](COP(=O)([O-])[O-])[C@@H](O)[C@H]1O
- [Protein]-FMN-L-Threonine (MNXM729073; keggC:C20730), C22H27N6O11P*2, charge 0, SMILES [*]NC(=O)[C@@H](NC([*])=O)[C@@H](C)OP(=O)(O)OC[C@@H](O)[C@@H](O)[C@@H](O)CN1C2=NC(=O)NC(=O)C2=NC2=C1C=C(C)C(C)=C2
EC numbers: 2.7.1.180 (FAD:protein FMN transferase)

The same reaction in each source database:
- ModelSEED rxn40363 (FAD:protein riboflavin-5'-phosphate transferase): FAD + [Protein]-L-threonine = AMP + 2 H+ + [Protein]-FMN-L-Threonine
